Possible Homo sapiens genes, matched automatically to the figure's text: CD80, IRAK1, IFNAR2, APP, IFNAR1, TRAF6, IRAK4, IKBKB, ALPP, ATHS, SLPI, CCL27, ATRNL1, PDLIM3, NAT10, ASRGL1, S100A6, NFKBIA, MAP3K7, MAP2K1, MAPK11, STAT1, FASLG, IL1A, TNFRSF1A, PMPCA, RAF1, RNASE3, MAP4K4, MAPK9, MAPKAPK2, MAPKAPK3

Caption: Three significant signalling pathways were identified by the ingenuity pathway analysis tool (www.ingenuity.com) using up-regulated genes in paediatric Burkitt lymphoma samples in Toll-like receptors (TLRs), Mitogen-activated protein kinase (MAPK) and Janus kinase (JAK)-signal transducer and activator of transcription (STAT) pathways.A, activation; E, expression; I, inhibition; L, proteolysis; LO, localisation; M, biochemical modification; P, phosphorylation/dephosphorylation; PP, Protein-protein binding; RB, regulation of binding; TR, translocation.
Paper: Comparative genomic expression signatures of signal transduction pathways and targets in paediatric Burkitt lymphoma (PEBL): A Children’s Oncology Group (COG) report. Sanghoon Lee, et al. Br J Haematol. ;177(4):601-611. PMC5435544, F4a
Pathway figure: Signal transduction pathways and targets in paediatric Burkitt lymphoma
